Reaction: 2-amino-4-hydroxy-6-(erythro-1,2,3-trihydroxypropyl) dihydropteridine triphosphate hydrolase
KEGG reaction R04639

[Equation]
7,8-Dihydroneopterin 3'-triphosphate + H2O <=> 2,5-Diamino-6-(5'-triphosphoryl-3',4'-trihydroxy-2'-oxopentyl)-amino-4-oxopyrimidine

[Compounds]
* H2O (C00001, H2O)
* 7,8-Dihydroneopterin 3'-triphosphate (C04895, C9H16N5O13P3)
* 2,5-Diamino-6-(5'-triphosphoryl-3',4'-trihydroxy-2'-oxopentyl)-amino-4-oxopyrimidine (C06148, C9H18N5O14P3)

[Substrate-product pairs]
* 7,8-Dihydroneopterin 3'-triphosphate / 2,5-Diamino-6-(5'-triphosphoryl-3',4'-trihydroxy-2'-oxopentyl)-amino-4-oxopyrimidine (RC01188)

[Pathways]
* Folate biosynthesis (map00790)
* Metabolic pathways (map01100)

[Modules]
* Tetrahydrofolate biosynthesis, GTP => THF (M00126)
* Tetrahydrofolate biosynthesis, mediated by PTPS, GTP => THF (M00841)
* Tetrahydrobiopterin biosynthesis, GTP => BH4 (M00842)
* L-threo-Tetrahydrobiopterin biosynthesis, GTP => L-threo-BH4 (M00843)

[Enzymes]
* GTP cyclohydrolase I (EC 3.5.4.16)

[Orthologs]
* GTP cyclohydrolase IA (GCH1, folE, K01495): human GCH1; budding yeast FOL2; Arabidopsis AT3G07270; E. coli folE
* GTP cyclohydrolase IB (folE2, K09007)
* GTP cyclohydrolase I (K22391)

[Comment]
* the last step of four-step reaction (see R00424, R00428+R05046+R05048+R04639)
* possibly spontaneous
* following after R05048
